chitin derivatives degradation (MetaCyc pathway; reactions matched in BKMS-react)

1. chitobiose 6'-phosphate + H2O = D-glucosamine + D-glucosamine 6-phosphate
   enzyme:  (EC 3.2.1)
   note: natural substrates
   ids: MetaCyc RXN-12629
2. ATP + D-glucosamine = ADP + D-glucosamine 6-phosphate
   enzyme: glucokinase (EC 2.7.1.2) [Saccharomyces cerevisiae S288C EMI2, GLK1; Escherichia coli K-12 glk; Bacillus subtilis subsp. subtilis str. 168 glcK]; glucosamine kinase (EC 2.7.1.8); hexokinase (EC 2.7.1.1) [Homo sapiens HKDC1, HK1, HK2, HK3, GCK; Mus musculus Hkdc1, Hk1, Hk2, Hk3, Gck; Saccharomyces cerevisiae S288C HXK1, HXK2; Arabidopsis thaliana HXK1, HXK2, HXK3, At3g20040, At1g47840, At4g37840]
   note: natural substrates
   ids: KEGG R01961; MetaCyc GLUCOSAMINE-KINASE-RXN; SABIO-RK 2008; BRENDA BR47805
3. D-glucosamine 6-phosphate + H2O = D-fructose 6-phosphate + NH3
   enzyme: glucosamine-6-phosphate deaminase (EC 3.5.99.6) [Homo sapiens GNPDA1, GNPDA2; Mus musculus Gnpda1, Gnpda2; Escherichia coli K-12 nagB; Bacillus subtilis subsp. subtilis str. 168 gamA, nagB]
   note: natural substrates
   ids: KEGG R00765; MetaCyc GLUCOSAMINE-6-P-DEAMIN-RXN; SABIO-RK 34; BRENDA BS363214
4. N-acetyl-alpha-D-glucosamine 1-phosphate = N-acetyl-D-glucosamine 6-phosphate
   enzyme: phosphoglucomutase (alpha-D-glucose-1,6-bisphosphate-dependent) (EC 5.4.2.2) [Homo sapiens PGM1, PGM2; Mus musculus Pgm1, Pgm2; Saccharomyces cerevisiae S288C PGM1, PGM2; Escherichia coli K-12 pgm; Arabidopsis thaliana At1g23190, At1g70730, PGMP; Bacillus subtilis subsp. subtilis str. 168 pgcA]; phosphoacetylglucosamine mutase (EC 5.4.2.3) [Homo sapiens PGM3; Mus musculus Pgm3; Saccharomyces cerevisiae S288C PCM1; Arabidopsis thaliana DRT101]; phosphomannomutase (EC 5.4.2.8) [Homo sapiens PMM1, PMM2; Mus musculus Pmm1, Pmm2; Saccharomyces cerevisiae S288C SEC53; Escherichia coli K-12 manB; Arabidopsis thaliana PMM]
   note: intermediate (see [CPD:C04461]); natural substrates
   ids: KEGG R08193; MetaCyc PHOSACETYLGLUCOSAMINEMUT-RXN; SABIO-RK 11321; BRENDA BR19
5. N-acetyl-D-glucosamine 6-phosphate + H2O = D-glucosamine 6-phosphate + acetate
   enzyme: N-acetylglucosamine-6-phosphate deacetylase (EC 3.5.1.25) [Homo sapiens AMDHD2; Mus musculus Amdhd2; Escherichia coli K-12 nagA; Bacillus subtilis subsp. subtilis str. 168 nagA]
   note: natural substrates
   ids: KEGG R02059; MetaCyc NAG6PDEACET-RXN; SABIO-RK 2076; BRENDA BR26100
6. ATP + N-acetyl-D-glucosamine = ADP + N-acetyl-D-glucosamine 6-phosphate
   enzyme: glucokinase (EC 2.7.1.2) [Saccharomyces cerevisiae S288C EMI2, GLK1; Escherichia coli K-12 glk; Bacillus subtilis subsp. subtilis str. 168 glcK]; N-acetylglucosamine kinase (EC 2.7.1.59) [Homo sapiens NAGK; Mus musculus Nagk; Saccharomyces cerevisiae S288C NGK1; Escherichia coli K-12 nagK]; hexokinase (EC 2.7.1.1) [Homo sapiens HKDC1, HK1, HK2, HK3, GCK; Mus musculus Hkdc1, Hk1, Hk2, Hk3, Gck; Saccharomyces cerevisiae S288C HXK1, HXK2; Arabidopsis thaliana HXK1, HXK2, HXK3, At3g20040, At1g47840, At4g37840]
   note: natural substrates
   ids: KEGG R01201; MetaCyc N-ACETYLGLUCOSAMINE-KINASE-RXN; SABIO-RK 1435; BRENDA BR47789
7. N,N'-diacetylchitobiose + phosphate = N-acetyl-D-glucosamine + N-acetyl-alpha-D-glucosamine 1-phosphate
   enzyme: N,N'-diacetylchitobiose phosphorylase (EC 2.4.1.280)
   note: natural substrates
   ids: MetaCyc RXN-12627; BRENDA BR49896
8. N,N'-diacetylchitobiose = N,N'-diacetylchitobiose
   enzyme: no enzyme assigned
   note: natural substrates
   ids: MetaCyc TRANS-RXN0-445
Gene names in square brackets are Swiss-Prot proteins with that EC number.